MNXR190852: CTP transport from cytosol to the mitochondria

Reaction: CTP [side 1] = CTP [side 2]
Mass and charge balanced. Transport between compartments.

The same reaction in each source database:
- BiGG CTPt_m (CTP transport from cytosol to the mitochondria): CTP C9H12N3O14P3 [mitochondrion] = CTP C9H12N3O14P3 [cytosol]
- BiGG CTPth (CTP transport via diffusion, chloroplast): CTP C9H12N3O14P3 [chloroplast] = CTP C9H12N3O14P3 [cytosol]
- BiGG CTPtn (CTP diffusion in nucleus): CTP C9H12N3O14P3 [nucleus] = CTP C9H12N3O14P3 [cytosol]
- BiGG EX_ctp_e (Exchange of CTP(4-)): CTP C9H12N3O14P3 [model boundary] = CTP C9H12N3O14P3 [extracellular]
- Rhea 73651: CTP(out) = CTP(in)
- ModelSEED rxn29325 (TRANS-RXNAVI-26378.ce.brachyexp.CTP_CTP; CTP transport via diffusion): CTP [outside] = CTP [inside]
- ModelSEED rxn32202 (CTP transport via diffusion; TR_met720_c_g): CTP [inside] = CTP [outside]
- ModelSEED rxn34360 (CTP transport via diffusion, chloroplast; CTP transport via diffusion; R_CTPth): CTP [inside] = CTP [outside]
- VMH CTPtn: CTP [cytosol] => CTP [nucleus]
